Pathway figure: Simplified general overview of glucose, fatty acid, and amino acid metabolism in healthy endothelial cells
Paper: Endothelial Cell Metabolism in Atherosclerosis. Kosta Theodorou, et al. Front Cell Dev Biol. 2018;6:82. PMC6090045, Figure 1
Automatic matches of the figure's words to Homo sapiens gene names (unchecked): FAS, G6PD, PFKFB3, F2, ASNS

Caption: Simplified general overview of glucose, fatty acid, and amino acid metabolism in healthy endothelial cells. Glucose enters ECs via glucose transporters (GLUTs), which is converted to glucose-6-phosphate (G6P) by hexokinase (HK) at the expense of adenosine triphosphate (ATP). G6P can be converted to glycogen for storage or used in the oxidative pentose phosphate pathway (PPP). The oxidative PPP generates reduced glutathione (GSH) and ribose-5-phosphate (R5P), which are used in the anti-oxidant defense and nucleotide synthesis, respectively. G6P can be further metabolized to fructose-6-phosphate (F6P) which is converted to uridine diphosphate N-acetylglucosamine (UDP-GlcNAc), a substrate used for protein glycosylation, in the hexosamine biosynthesis pathway (HBP). F6P can also be converted to fructose-2,6-bisphophate (F2,6BP) by 6-phosphofructo-2-kinase/fructose-2,6-bisphosphatase 3 (PFKF3B), the main isoform in ECs. F2,6BP is a positive allosteric regulator of phosphofructokinase 1 (PFK1), which converts F6P to fructose-1,6-bisphophate (F1,6P2), which is further metabolized to glyceraldehyde-3-phosphate (G3P). G3P together with F6P can be used in the non-oxidative PPP by transketolase (TK) to eventually produce R5P. G3P can also undergo several conversion steps leading to the production of ATP from adenosine diphosphate (ADP) and pyruvate, which can be further metabolized to lactate. After being taken up by fatty acid (FA) transporters (FATPs) or through passive diffusion, FAs become metabolically activated by coupling to coenzyme A (CoA). For FA oxidation (FAO) to occur, FAs have to be imported into the mitochondria, which is carried out by the acyl-carnitine shuttle system. At the outer mitochondrial membrane (OMM), carnitine palmitoyltransferase 1 (CPT1) converts FA-CoAs into FA-carnitines which facilitates the transport of FAs across the inner mitochondrial membrane (IMM) where they are converted back to FA-CoA by CPT2 (located in the IMM). FAO generates ATP and acetyl-CoA which is used in the tricarboxylic acid cycle (TCA). TCA intermediates are used for nucleotide synthesis or FA production, facilitated by fatty acid synthase (FAS). FAs can be stored in lipid droplets, converted to phospholipids to maintain the cell membrane or used for lipid modification of proteins. The amino acid (AA) glutamine is the most consumed AA in ECs. Once inside the cell, glutamine is converted to glutamate by glutaminase 1 (GLS1), which is further metabolized to α-ketoglutarate (αKG), a key intermediate in the TCA cycle. Through several metabolic steps, αKG is converted to oxaloacetic acid (OAA), which can be used for the generation of the AA aspartate. Aspartate can be used as a precursor for nucleotide synthesis or converted to the AA asparagine by asparagine synthetase (ASNS) using an ammonia group from glutamine thereby generating glutamate. Another important AA in ECs is arginine, which is used for the generation of the anti-atherogenic gaseous molecule nitric oxide using nicotinamide adenine dinucleotide phosphate (NADPH) as a cofactor. G6PD, glucose-6-phosphate dehydrogenase; GFPT1, glutamine:fructose-6-phosphate amidotransferase 1; GSSG, oxidized glutathione; NADP+, nicotinamide adenine dinucleotide.
